Thermodynamics of the reactions of N-acylglucosamine 2-epimerase (EC 5.1.3.8), NIST TECRDB

N-acetyl-D-glucosamine(aq) = N-acetyl-D-mannosamine(aq)
  Kragl U.; "Reaktionstechnik biokatatischer Prozesse am Beispiel der kontinuierlichen enzymatischen Synthese von N-Acetylneuraminsdure"; Thesis Universitdt Bonn (1992). Buffer: none.
  - K' 0.201, T 298.15 K, pH 7.5, rating A
N-acetyl-D-glucosamine(aq) = N-acetyl-D-mannosamine(aq)
  Ghosh S.; Roseman S.; J. Biol. Chem.; 240 1531 (1965). Method: radioactivity. Buffer: Tris (0.063 mol dm-3) + HCl.
  - K' 0.26, T 310.15 K, pH 7.6, rating C